probable ATP-binding component of ABC transporter (PA1964); also called ybiT

Organism: Pseudomonas aeruginosa PAO1
Location: Cytoplasmic
Specific function: ATP binding, ATPase activity